Automatic matches of the figure's words to Homo sapiens gene names (unchecked): SPRY1, GRB2, RASA1, SPRED1, NF1, PTEN, PDCD4

Caption: The schematic shows the organization of the RAS-ERK pathway. miR-206/21 co-targeted repressors of RAS-ERK signaling are indicated in ovals. The GAP protein NF1 is indicated as a likely catalytic partner of SPRED1 []. The let-7 miR targets each of the RAS family GTPases including KRAS, HRAS, and NRAS.
Paper: MicroRNA-based Therapeutic Strategies for Targeting Mutant and Wild Type RAS in Cancer. Sriganesh B. Sharma, et al. Drug Dev Res. ;76(6):328-342. PMC4758903, Figure 1
Pathway figure: MicroRNA-based Therapeutic Strategies for Targeting Mutant and Wild Type RAS in Cancer
